XAGE1A (X antigen family, member 1A)
Signalling relations curated in SPIKE. Organism: Homo sapiens.

- Interacts with: UBE2O (Y2H) [PMID 19549727]